An enzyme

Reaction:
* (S)-benzoin + NADP+ = benzil + NADPH + H+

Reactions in KEGG:
* (S)-Benzoin + NADP+ <=> Benzil + NADPH + H+ (R09932)

Substrates:
* (S)-benzoin; NADP+

Products:
* benzil; NADPH; H+

This enzyme is benzil reductase [(S)-benzoin forming].
EC 1.1.1.320
Class: Oxidoreductases > Acting on the CH-OH group of donors > With NAD+ or NADP+ as acceptor
Systematic name: (S)-benzoin:NADP+ oxidoreductase
Also called: YueD

Comment:
* The enzyme also reduces 1-phenylpropane-1,2-dione. The enzyme from Bacillus cereus in addition reduces 1,4-naphthoquinone and 1-(4-methylphenyl)-2-phenylethane-1,2-dione with high efficiency [2].

Orthologs:
* benzil reductase ((S)-benzoin forming) (yueD, K16216): budding yeast IRC24

History:
* EC 1.1.1.320 created 2012

References:
* Maruyama R et al. Isolation and expression of a Bacillus cereus gene encoding benzil reductase. Biotechnol Bioeng 75:630-3 (2001) PMID:11745140
* Maruyama R et al. The enzymes with benzil reductase activity conserved from bacteria to mammals. J Biotechnol 94:157-69 (2002) PMID:11796169
